Frequently mutated genes in ErbB signaling pathway
Case-oriented pathways analysis in pancreatic adenocarcinoma using data from a sleeping beauty transposon mutagenesis screen. Yen-Yi Ho, et al. BMC Med Genomics. 2016;9:16. PMC4818883, Fig. 2

Frequently mutated genes in ErbB signaling pathway. Darker color indicates higher mutation frequencies in mice

Text mining of the figure suggests these Homo sapiens genes: AR, CRK, BTC, JUN, HBEGF, FRK, SHE, MTOR, BAD, NRG3, NRG4
